MLXIPL (Homo sapiens): relations recorded in Comparative Toxicogenomics Database
This database curates links between chemicals and genes. Its gene-to-gene pairs are inferred by rule, often only because both genes are linked to the same chemical, so the cited papers may not show a direct effect.

MLXIPL has its expression controlled by INS [PMID 28628672]; NOG [PMID 27188386]; TGFB1 [PMID 30165855].
MLXIPL is affected by 17beta-estradiol [PMID 30165855]; 2,3,7,8-tetrachlorodibenzodioxine [PMID 29704546]; 3-isobutyl-1-methyl-7H-xanthine [PMID 28628672]; 4,4'-sulfonyldiphenol [PMID 27685785]; 5-aza-2'-deoxycytidine [PMID 23300844]; CGP 52608 [PMID 28238834]; CH-223191 [PMID 29704546]; GW 3965 [PMID 32123961]; GW 4064 [PMID 30611723]; GW 7647 [PMID 30611723]; N(alpha)-methyl-L-tryptophan [PMID 31054353]; aflatoxin B1 [PMID 20106945, 22100608, 27153756]; benzo[a]pyrene [PMID 19770486, 27901495, 32234424]; bexarotene [PMID 32123961]; bisphenol A [PMID 21932408, 25619500, 28628672, 30903817, 32145629, 34585602]; cadmium atom [PMID 35301059]; caffeine [PMID 35688186]; cisplatin [PMID 23300844, 27392435, 27594783]; copper(II) oxide [PMID 22077320]; copper(II) sulfate [PMID 19549813]; cyclosporin A [PMID 20106945, 25562108, 27989131]; dexamethasone [PMID 25047013, 28628672]; dicrotophos [PMID 28302478]; difenoconazole [PMID 33575850]; dorsomorphin [PMID 27188386].
MLXIPL is affected by enilconazole [PMID 32201337]; entinostat [PMID 26272509, 27188386]; farnesol [PMID 30611723]; fatty acid [PMID 22658938]; fludioxonil [PMID 33575850]; gold molecular entity [PMID 34973136]; indometacin [PMID 28628672]; oleic acid [PMID 30611723]; paracetamol [PMID 19420014, 26690555]; paraquat [PMID 34681664]; paxilline [PMID 32123961]; perfluorononanoic acid [PMID 32588087]; perfluorooctane-1-sulfonic acid [PMID 27153767, 32588087]; propiconazole [PMID 30989312]; silicon dioxide [PMID 25895662]; sulforaphane [PMID 31838189]; tebuconazole [PMID 30989312, 33575850]; triclosan [PMID 34681664]; tris(2-butoxyethyl) phosphate [PMID 29024780]; urethane [PMID 28818685]; valproic acid [PMID 29154799].
MLXIPL is in a complex with RORA.